ARHGAP1: pathway-derived functional interactions
Reactome functional interaction network. Organism: Homo sapiens.

- ARHGAP1 acts on [activation, catalysis] CDC42.
- ARHGAP1 acts on [activation] RAC1.
- ARHGAP1 acts on [catalysis] RAC2, RAC3, RHOB, RHOC, RHOD, RHOF, RHOJ, RHOQ.